IMP biosynthesis via de novo pathway in Roseiflexus sp. (strain RS-1)

Class: Purine metabolism

Sub-pathway: 5-amino-1-(5-phospho-D-ribosyl)imidazole-4-carboxamide from 5-amino-1-(5-phospho-D-ribosyl)imidazole-4-carboxylate
Step 1 of 2: Phosphoribosylaminoimidazole-succinocarboxamide synthase, gene purC (RoseRS_2552), UniProt A5UWC5, EC 6.3.2.6
  5-amino-1-(5-phospho-D-ribosyl)imidazole-4-carboxylate + L-aspartate + ATP = (2S)-2-[5-amino-1-(5-phospho-beta-D-ribosyl)imidazole-4-carboxamido]succinate + ADP + phosphate + 2 H(+) [RHEA:22628]
  Evidence for the pathway: by sequence model
